S100A8 (S100 calcium binding protein A8)
Signalling relations curated in SPIKE. Organism: Homo sapiens.

Interacts with: PRMT1 (IP) [PMID 16169070, 16713569]; PPM1B (IP) [PMID 17353931]; UNC119 (IP) [PMID 16169070]; S100A9 (Y2H) [PMID 9867828]; IGSF21 (Y2H) [PMID 16169070, 17145710]; LRRK1 (IP) [PMID 17353931]; CHGB (IP) [PMID 16169070]; ASB3 (IP) [PMID 17353931]; USF2 (IP) [PMID 17353931]; KLC2 (Y2H) [PMID 16169070, 17145710]; TP53 (IP) [PMID 16169070, 16713569]; TUBA4A (Y2H) [PMID 16169070, 17145710]; RIF1 (Y2H) [PMID 17145710]; PDCD11 (IP) [PMID 16169070]; NUAK1 (IP) [PMID 17353931]; PPIA (IP) [PMID 16169070]; MOB1A (IP) [PMID 17353931]; LRIF1 (Y2H) [PMID 16169070]; ERG28 (IP) [PMID 16169070]; NFKBIB (Y2H) [PMID 14743216, 17145710]; PPP2CB (IP) [PMID 17353931]; MAP3K3 (Y2H) [PMID 14743216, 17145710]; GDF9 (IP) [PMID 16169070]; RAB17 (IP) [PMID 16169070]